Pathway figure: Compound BA-5 inhibits HSCs activation through blocking both TGFB1 and LPS-induced NFKB signaling pathways and further inhibits macrophage recruitment and activation
Paper: Antifibrotic Effects of a Barbituric Acid Derivative on Liver Fibrosis by Blocking the NF-κB Signaling Pathway in Hepatic Stellate Cells. Yuan-Hsi Wang, et al. Front Pharmacol. 2020;11:388. PMC7136425, F8
Possible Homo sapiens genes, matched automatically to the figure's text: TLR4, BAMBI, SMAD2, SMAD3, SMAD4, COL1A2, ICAM1, MYD88

Caption: Compound BA-5 inhibits HSCs activation through blocking both TGF-β1 and LPS-induced NF-κB signaling pathways and further inhibits macrophage recruitment and activation. BA-5 inhibited TGF-β1-induced α-SMA, col1a2, and phosphorylated-smad2/3 expression in HSCs. Furthermore, BA-5 treatment enhanced BAMBI expression and inhibited LPS-induced IκBα and NF-κB phosphorylation, NF-κB nucleus translocation, MCP-1 secretion, and ICAM-1 expression. And then, reduced the activation of macrophage (RAW264.7) by inhibiting the protein phosphorylation of ERK, JNK, and p38.
